Fatty acid synthase as a potential therapeutic target in cancer
Fatty acid synthase as a potential therapeutic target in cancer. Richard Flavin, et al. Future Oncol. ;6(4):551-562. PMC3197858, F1

Glucose is taken up into cells and is converted into pyruvate via anaerobic glycolysis. Pyruvate in turn is converted into citrate in the mitochondria via Krebs cycle to generate ATP. Excess citrate is metabolized to acetyl-CoA, which enters the lipogenesis pathway, ultimately leading to production of long-chain acyl-CoA.ACACA: Acetyl co-enzyme A carboxylase; ACLY: ATP citrate lyase; ACS: Acyl co-enzyme A synthetase; CoA: Co-enzyme A; FASN: Fatty acid synthase; NADPH: Nicotinamide adenine dinucleotide phosphate.

Text mining of the figure suggests these Homo sapiens genes: ACLY, ACACA, FASN, ACY1
